One subsystem of iG2583_1286, a genome-scale metabolic model of Escherichia coli O55:H7 str. CB9615: 14 reactions and 13 genes.

reaction | equation | compartment | EC | gene rule | PMID
S-adenosylhomocysteine nucleosidase | S-Adenosyl-L-homocysteine + H2O -> Adenine + S-Ribosyl-L-homocysteine | cytosol | 3.2.2.9 | mtn | -
S-ribosylhomocysteine cleavage enzyme | S-Ribosyl-L-homocysteine -> 4,5-dihydroxy-2,3-pentanedione + L-Homocysteine | cytosol | 4.4.1.21 | luxS | -
4,5-dihydroxy-2,3-pentanedione cyclization (spontaneous) | 4,5-dihydroxy-2,3-pentanedione -> (2R,4S)-2-methyl-2,4-dihydroxydihydrofuran-3-one | cytosol | - | none (spontaneous) | -
(2R,4S)-2-methyl-2,3,3,4-tetrahydroxytetrahydrofuran synthesis (spontaneous) | H2O + (2R,4S)-2-methyl-2,4-dihydroxydihydrofuran-3-one -> (2R,4S)-2-methyl-2,3,3,4-tetrahydroxytetrahydrofuran | cytosol | - | none (spontaneous) | -
4,5-dihydroxy-2,3-pentanedione cyclization (spontaneous) | 4,5-dihydroxy-2,3-pentanedione -> H2O + 4-hydroxy-5-methyl-3(2H)-furanone | cytosol | - | none (spontaneous) | -
Methionine synthase | 5-Methyltetrahydrofolate + L-Homocysteine -> H+ + L-Methionine + 5,6,7,8-Tetrahydrofolate | cytosol | 2.1.1.13 | metH or metE | -
Methionine adenosyltransferase | ATP + H2O + L-Methionine -> S-Adenosyl-L-methionine + Phosphate + Diphosphate | cytosol | 2.5.1.6 | metK | -
Methionine oxidation (spontaneous) | Hydrogen peroxide + L-Methionine -> H2O + L-Methionine Sulfoxide | cytosol | - | none (spontaneous) | -
L-methionine-S-oxide reductase | L-Methionine Sulfoxide + Reduced thioredoxin -> H2O + L-Methionine + Oxidized thioredoxin | cytosol | 1.8.4.14, 1.8.4.13 | (msrA and trxC) or (msrA and trxA) | -
Methionine oxidation 2 (spontaneous) | Hydrogen peroxide + L-Methionine -> H2O + L-methionine-R-sulfoxide | cytosol | - | none (spontaneous) | -
L-methionine-R-sulfoxide reductase | L-methionine-R-sulfoxide + Reduced thioredoxin -> H2O + L-Methionine + Oxidized thioredoxin | cytosol | 1.8.4.14 | (msrB and trxC) or (msrB and trxA) | -
Homoserine O-succinyltransferase | L-Homoserine + Succinyl-CoA -> Coenzyme A + O-Succinyl-L-homoserine | cytosol | 2.3.1.46 | metA | -
O-succinylhomoserine lyase (L-cysteine) | L-Cysteine + O-Succinyl-L-homoserine -> L-Cystathionine + H+ + Succinate | cytosol | 2.5.1.48 | metB | -
Cystathionine b-lyase | L-Cystathionine + H2O -> L-Homocysteine + Ammonium + Pyruvate | cytosol | 4.4.1.8 | malY or metC | -

Subsystem: Methionine Metabolism